4-Dedimethylamine-4-oxo-anhydro-7-Cl-tetracycline (cpd04030) in ModelSEED biochemistry

formula C20H13ClNO8, charge -1, mass 430.0; SMILES Cc1c2c(c(O)c3c(O)ccc(Cl)c13)C(=O)[C@]1(O)C(=O)C(C(N)=O)=C([O-])C(=O)[C@@H]1C2; InChIKey QVXDDJGWOXLKSL-JKNYTWMOSA-M

Synonyms: 4-Ketoanhydro-7-chlorotetracycline; 4-Ketoanhydrochlortetracycline; 4-Oxoanhydrochlortetracycline

KEGG C06626

Formed in:
- H2O2 + 2 Cl- + 2 4-Dedimethylamino-4-oxo-anhydrotetracycline => 2 H2O + 2 4-Dedimethylamine-4-oxo-anhydro-7-Cl-tetracycline (rxn03756, EC 1.14.14.-)
- 4-Aminoanhydrochlortetracycline => 4-Dedimethylamine-4-oxo-anhydro-7-Cl-tetracycline (rxn16061)
- O2 + H+ + Cl- + FADH2 + 4-Dedimethylamino-4-oxo-anhydrotetracycline => 2 H2O + FAD + 4-Dedimethylamine-4-oxo-anhydro-7-Cl-tetracycline (rxn39500)
Consumed in:
- NADPH + O2 + H+ + 4-Dedimethylamine-4-oxo-anhydro-7-Cl-tetracycline + 2 Activated methyl group + Amino group donor <=> H2O + NADP + Chlortetracycline (rxn06916)